Vitamin B 6
Rattus norvegicus, Comparative Toxicogenomics Database, MeSH D025101

Interactions in context:
- Vitamin B 6 inhibits the reaction [Valproic Acid results in increased activity of ACHE protein] (PMID 34309959)
- Vitamin B 6 inhibits the reaction [Valproic Acid results in increased activity of ADA protein] (PMID 34309959)
- Vitamin B 6 inhibits the reaction [Valproic Acid results in increased activity of MPO protein] (PMID 34309959)

Effects on cell and tissue processes:
- [Isoniazid co-treated with Vitamin B 6] results in increased bile acid metabolic process, in Serum (PMID 32673658)
- [Isoniazid co-treated with Vitamin B 6] results in increased bile acid metabolic process, in Liver (PMID 32673658)
- [[Isoniazid co-treated with Vitamin B 6] results in increased bile acid metabolic process] which results in increased abundance of hyodeoxycholic acid, in Liver (PMID 32673658)
- Vitamin B 6 results in increased bile acid metabolic process, in Serum (PMID 32673658)
- Vitamin B 6 results in increased bile acid metabolic process, in Liver (PMID 32673658)
- [Vitamin B 6 results in increased bile acid metabolic process] which results in increased abundance of hyodeoxycholic acid, in Liver (PMID 32673658)
- Vitamin B 6 inhibits the reaction [[Valproic Acid affects glutathione metabolic process] which results in decreased abundance of Glutathione], in Brain (PMID 34309959)
- Vitamin B 6 inhibits the reaction [Valproic Acid results in decreased glutathione peroxidase activity], in Brain (PMID 34309959)
- Vitamin B 6 results in decreased glutathione peroxidase activity, in Brain (PMID 34309959)
- Vitamin B 6 inhibits the reaction [Valproic Acid results in increased lactate dehydrogenase activity], in Brain (PMID 34309959)
- Vitamin B 6 inhibits the reaction [Valproic Acid results in increased protein oxidation], in Brain (PMID 34309959)
- Vitamin B 6 inhibits the reaction [[Valproic Acid affects reactive oxygen species metabolic process] which results in increased abundance of Reactive Oxygen Species], in Brain (PMID 34309959)
- Vitamin B 6 inhibits the reaction [Valproic Acid results in decreased superoxide dismutase activity], in Brain (PMID 34309959)
- [Isoniazid results in increased vitamin B6 metabolic process] which results in decreased abundance of Vitamin B 6, in Liver (PMID 32673658)
